MCM10 (SGD:S000001412)
GO-CAM causal activity model. Organism: Saccharomyces cerevisiae S288C.

Annotated activities:
- MCM10 has DNA replication origin binding [direct assay: PMID 15494305]
- MCM10 has double-stranded DNA binding [direct assay: PMID 19605346]
- MCM10 acts in double-strand break repair via break-induced replication [mutant phenotype: PMID 20516198]
- MCM10 acts in DNA strand elongation involved in DNA replication [mutant phenotype: PMID 11168584]
- MCM10 acts in DNA replication initiation [mutant phenotype: PMID 10783164]
- MCM10 acts in subtelomeric heterochromatin formation [mutant phenotype: PMID 16085704]
- MCM10 acts in silent mating-type cassette heterochromatin formation [mutant phenotype: PMID 16328881]
- MCM10 has single-stranded DNA binding [direct assay: PMID 19605346]
- MCM10 has zinc ion binding [automatically integrated combinatorial: PMID 30358795]
Other statements:
- MCM10 (located in nucleus) [direct assay: PMID 13680157]
- MCM10 (located in replication fork) [mutant phenotype: PMID 15494305]